eicosapentaenoic acid ethyl ester
Mus musculus, Comparative Toxicogenomics Database, MeSH C035276

Eicosapentaenoic acid ethyl ester results in decreased expression of mRNA:
- Bax, Casp3 (PMID 20868657)

Eicosapentaenoic acid ethyl ester results in increased expression of mRNA:
- Lep (PMID 10753628)

Eicosapentaenoic acid ethyl ester results in increased secretion of protein:
- Lep (PMID 10753628)

Interactions in context:
- [eicosapentaenoic acid ethyl ester co-treated with Sodium Cholate co-treated with Dietary Fats] results in increased expression of CCL2 mRNA (PMID 23665937)
- [eicosapentaenoic acid ethyl ester co-treated with Sodium Cholate co-treated with Dietary Fats] results in increased expression of CCL5 mRNA (PMID 23665937)
- [eicosapentaenoic acid ethyl ester co-treated with Sodium Cholate co-treated with Dietary Fats] results in increased expression of ICAM1 mRNA (PMID 23665937)
- [eicosapentaenoic acid ethyl ester co-treated with Sodium Cholate co-treated with Dietary Fats] results in increased expression of IL1B mRNA (PMID 23665937)
- Diazooxonorleucine inhibits the reaction [eicosapentaenoic acid ethyl ester results in increased expression of LEP mRNA] (PMID 10753628)
- Diazooxonorleucine inhibits the reaction [eicosapentaenoic acid ethyl ester results in increased secretion of LEP protein] (PMID 10753628)
- [eicosapentaenoic acid ethyl ester co-treated with Sodium Cholate co-treated with Dietary Fats] results in increased expression of SAA3 mRNA (PMID 23665937)
- eicosapentaenoic acid ethyl ester inhibits the reaction [[Sodium Cholate co-treated with Dietary Fats] results in increased expression of SCD1 mRNA] (PMID 23665937)
- eicosapentaenoic acid ethyl ester inhibits the reaction [[Sodium Cholate co-treated with Dietary Fats] results in increased expression of SOAT2 mRNA] (PMID 23665937)
